(R)-mevalonate biosynthesis in Sus scrofa (Pig)

Class: Metabolic intermediate biosynthesis

Sub-pathway: (R)-mevalonate from acetyl-CoA
Step 2 of 3: Hydroxymethylglutaryl-CoA synthase, mitochondrial, gene HMGCS2, UniProt O02734, EC 2.3.3.10
  acetoacetyl-CoA + acetyl-CoA + H2O => (3S)-3-hydroxy-3-methylglutaryl-CoA + CoA + H(+) [RHEA:10188]
  Location: Mitochondrion
  Function: Catalyzes the first irreversible step in ketogenesis, condensing acetyl-CoA to acetoacetyl-CoA to form HMG-CoA, which is converted by HMG-CoA reductase (HMGCR) into mevalonate.
Step 3 of 3: 3-hydroxy-3-methylglutaryl-coenzyme A reductase, gene HMGCR, UniProt Q1W675, EC 1.1.1.34
  (3S)-3-hydroxy-3-methylglutaryl-CoA + 2 NADPH + 2 H(+) => (R)-mevalonate + 2 NADP(+) + CoA [RHEA:15989]
  Regulation: Regulated by a negative feedback mechanism through sterols and non-sterol metabolites derived from mevalonate (By similarity). Phosphorylation at Ser-869 down-regulates the catalytic activity (By similarity).
  Location: Endoplasmic reticulum membrane; Multi-pass membrane protein. Peroxisome membrane; Multi-pass membrane protein
  Function: Catalyzes the conversion of (3S)-hydroxy-3-methylglutaryl-CoA (HMG-CoA) to mevalonic acid, the rate-limiting step in the synthesis of cholesterol and other isoprenoids, thus plays a critical role in cellular cholesterol homeostasis.
